Organism: Homo sapiens
Source: HPMR, subclass

Members (4):
EGFR, ERBB2, ERBB3, ERBB4

Category: ERBB/EGF